sematilide
Canis lupus familiaris, Comparative Toxicogenomics Database, MeSH C062818

Effects on cell and tissue processes:
- Cromakalim inhibits the reaction [sematilide affects regulation of membrane potential], in Heart, Purkinje Fibers, Cells, Cultured (PMID 1698129)
- Pinacidil inhibits the reaction [sematilide affects regulation of membrane potential], in Heart, Purkinje Fibers, Cells, Cultured (PMID 1698129)
- sematilide affects regulation of membrane potential, in Heart, Purkinje Fibers, Cells, Cultured (PMID 1698129)
